References for The Pore-forming Pleuronic Block Polymer (PPBP) Family (TC 1.D.68)
============================================================

Batrakova, E.V. and A.V. Kabanov. (2008). Pluronic block copolymers: evolution of drug delivery concept from inert nanocarriers to biological response modifiers. J Control Release 130: 98-106.
Ileri Ercan, N., P. Stroeve, J.W. Tringe, and R. Faller. (2016). Understanding the Interaction of Pluronics L61 and L64 with a DOPC Lipid Bilayer: An Atomistic Molecular Dynamics Study. Langmuir. [Epub: Ahead of Print]